MNXR164633: reaction in the MetaNetX namespace

Reaction: a reduced flavin (MNXM728238) + O2 (MNXM735438) + (S)-2-methylscoulerine (MNXM818766) = an oxidized flavin (MNXM729100) + sinactine (MNXM819216) + 2 H2O (WATER)
Not balanced or not checked.
Compounds:
- a reduced flavin (MNXM728238; chebi:62787), C12H11N4O2*, charge 0, SMILES [*]N1C2=CC(C)=C(C)C=C2NC2=C1NC(=O)NC2=O
- O2 (MNXM735438; chebi:15379), O2, charge 0, SMILES O=O
- (S)-2-methylscoulerine (MNXM818766; metacycM:CPD-20734), C20H23NO4, charge 0, SMILES COC1=C(OC)C=C2C(=C1)CCN1CC3=C(C=CC(OC)=C3O)C[C@@H]21
- an oxidized flavin (MNXM729100; chebi:60531), C12H8N4O2*, charge -1, SMILES [*]N1C2=CC(C)=C(C)C=C2N=C2C(=O)[N-]C(=O)N=C21
- sinactine (MNXM819216; metacycM:CPD-21761), C20H21NO4, charge 0, SMILES COC1=C(OC)C=C2C(=C1)CCN1CC3=C(C=CC4=C3OCO4)C[C@@H]21
- H2O (WATER; mnx:WATER), H2O, charge 0, SMILES [H]O[H]
EC numbers: 1.14.19

The same reaction in each source database:
- MetaCyc RXN-20167: (S)-2-methylscoulerine + dioxygen + a reduced [NADPH-hemoprotein reductase] => sinactine + 2 H2O + an oxidized [NADPH-hemoprotein reductase]
